Pathway: dTTP biosynthesis
Organism: Yersinia pseudotuberculosis serotype I (strain IP32953)

Class: Pyrimidine metabolism

Member: Thymidylate synthase, gene thyA (YPTB3033), UniProt Q667F9, EC 2.1.1.45
  dUMP + (6R)-5,10-methylene-5,6,7,8-tetrahydrofolate = 7,8-dihydrofolate + dTMP [RHEA:12104]
  Location: Cytoplasm
  Function: Catalyzes the reductive methylation of 2'-deoxyuridine-5'-monophosphate (dUMP) to 2'-deoxythymidine-5'-monophosphate (dTMP) while utilizing 5,10-methylenetetrahydrofolate (mTHF) as the methyl donor and reductant in the reaction, yielding dihydrofolate (DHF) as a by-product. This enzymatic reaction provides an intracellular de novo source of dTMP, an essential precursor for DNA biosynthesis.
  Evidence for the pathway: by sequence model
